Organism: Homo sapiens
Source: UniProt family, subfamily

Members (5):
ABCB1, ABCB11, ABCB4, ABCB5, ABCB8

Category: Multidrug resistance exporter (TC 3.A.1.201)